Lymphocryptovirus nuclear antigen 6
KEGG ortholog K19458
Symbol: EBNA6, EBNA3C

[Pathways]
* Epstein-Barr virus infection (map05169)
* Viral carcinogenesis (map05203)

[Networks]
* Epstein-Barr virus (EBV) (nt06165)
* Apoptosis (nt06524)
* EBV EBNA3A/3B/3C to RBP-Jk-mediated transcription (N00226)
* EBV EBNA3C to intrinsic apoptotic pathway (N00262)
* EBV EBNA3C to p53-mediated transcription (N00263)
* EBV EBNA3C to p27-Cell cycle G1/S (N00264)
* EBV EBNA3C to p27-Cell cycle G1/S (N00482)
* EBV EBNA3C to cell cycle G1/S (N00483)
* EBV EBNA3C to cell cycle G1/S (N00484)

[Functional classification]
* KEGG Orthology (KO) > Brite Hierarchies > Viral protein families > Viral proteins
* Viral proteins > dsDNA viruses > Epstein-Barr virus (Human herpesvirus 4)

[References]
* Sample J et al. Epstein-Barr virus types 1 and 2 differ in their EBNA-3A, EBNA-3B, and EBNA-3C genes. J Virol 64:4084-92 (1990) PMID:2166806
